Mechanisms of Resistance to Decitabine in the Myelodysplastic Syndrome
Mechanisms of Resistance to Decitabine in the Myelodysplastic Syndrome. Taichun Qin, et al. PLoS One. 2011;6(8):e23372. PMC3157379, F5

A Genes hypomethylated in 2 or more patients in this network are responsible for lipid metabolism, small molecule biochemistry, and cancer. B Genes hypomethylated in 2 or more patients in this network are responsible for cell death, cancer, DNA replication, recombination and repair.
